Organism: Gallus gallus
Assembly: Heteropentamer

Components:
1. CHRNA3 processed chain (Neuronal acetylcholine receptor subunit alpha-3, UniProt P09481-PRO_0000000349)
2. CHRNB2 processed chain (Neuronal acetylcholine receptor subunit beta-2, UniProt P09484-PRO_0000000382)
3. CHRNA5 processed chain (Neuronal acetylcholine receptor subunit alpha-5, UniProt P26152-PRO_0000000359)

Ligands: acetylcholine (CHEBI:15355); nicotine (CHEBI:18723)
Evidence: physical interaction evidence used in manual assertion (ECO:0000353); intact:EBI-10815419
References: PMID 10353988, PMID 19481063, PMID 7876208, PMID 11044728, PMID 25460185, PMID 19126755

Complex: Neuronal nicotinic acetylcholine receptor complex, alpha3-alpha5-beta2
Complex Portal accession: CPX-192
Also called: neuronal nicotinic acetylcholine-gated receptor-channel complex; neuronal nicotinic acetylcholine-gated ion channel complex; neuronal nicotinic acetylcholine-gated cation channel complex; neuronal nicotinic cholinergic receptor complex; neuronal acetylcholine receptor; alpha3-alpha5-beta2; neuronal nicotinic acetylcholine-gated receptor complex; ionotropic acetylcholine receptor complex

A ligand-gated ion channel receptor complex that is sensitive to endogenous achetylcholine and exogenous nicotinic agents. Ligand binding causes a conformational change of the receptor resulting in the formation of a pore that is permeable to Na+ and/or Ca2+ (inward) and K+ (outward) thereby depolarising the neuron. Mediates fast, short-lived, predominantly post-synaptic (PMID:8461135) synaptic transmission of neurotransmitters. alpha5 subunit increases burst duration and rate of desensitization compared to alpha3-beta2 variant. Upregulated by pro-inflammatory cytokines, like TNF-alpha.

Properties: Pentamer with probable stoichiometry of 2x alpha3-2x beta2-1x alpha5. The alpha subunit always supplies the ‘plus’-side of the ligand binding interface and determines ligand affinity whilst any subunit can supply the ‘minus’-binding side which determines ligand selectivity. At least two ligand binding sides are present. The alpha5 subunit can only occupy the 5th position and does not contribute to the ligand binding interfaces. Each subunit has four transmembrane domains and the transmembrane domains 2 line the channel influencing channel conductance and ion selectivity. Signal sequences guide cotranslational assembly in the ER membrane. Palmitoylation of cysteine residues during assembly influence cell-specific expression on the plasma membrane. N-linked, NH2-terminal glycosylation is required for insertion into the plasma membrane. Phosphorylation of the cytoplasmic loop regulates assembly, expression and function. MW ~290 kD for pentamer.

Gene Ontology: acetylcholine binding (GO:0042166); acetylcholine-gated cation channel activity (GO:0022848); membrane depolarization (GO:0051899); nicotinic acetylcholine-gated receptor-channel complex (GO:0005892)